MNXR132645: [acyl-carrier-protein] S-acetyltransferase

Reaction: acetyl-CoA (MNXM1104266) + acyl carrier protein = thioacetate (MNXM4845) + CoA (MNXM727276)
Not balanced or not checked.
EC numbers: 2.3.1.38 ([acyl-carrier-protein] S-acetyltransferase); 2.3.1.39 ([acyl-carrier-protein] S-malonyltransferase)

The same reaction in each source database:
- SABIO-RK 1766: Acetyl-CoA + Holo-[acyl-carrier protein] = Coenzyme A + Acetyl-[acyl-carrier protein]
